CCND3 (cyclin D3)
Signalling relations curated in SPIKE. Organism: Homo sapiens.

- Member of: CycD (family); Cyclin D3:Cdk4 (complex); Cyclin D3:Cdk6 (complex)
- Upstream: E2F2 activates (+) CCND3 by transcription regulation. Generated from Curie catalysis cre1021 and reaction () [Calzone 2008, PMID 18319725]
- Upstream: E2F3 activates (+) CCND3 by transcription regulation. Generated from Curie catalysis cre1052 and reaction () [Calzone 2008, PMID 18319725]
- Upstream: E2F1 activates (+) CCND3 by transcription regulation. Generated from Curie catalysis cre921 and reaction () [Calzone 2008, PMID 18319725]
- Upstream: CDKN1A inhibits (-) CCND3 by physical interaction [Schmider-Ross 2006, PMID 16328436]
- Upstream: CDKN1B inhibits (-) CCND3 by physical interaction [Schmider-Ross 2006, PMID 16328436]
- Downstream: CCND3 activates (+) CCNE1 by indirect [Tzankov 2006, PMID 16609025]
- Downstream: CCND3 activates (+) CDK6 by physical interaction [Shu 2007, PMID 17517622]
- Downstream: CCND3 activates (+) CDK4 by physical interaction [Shu 2007, PMID 17517622]
- Interacts with: DTNBP1 (IP) [PMID 16189514]; EFEMP2 (IP) [PMID 16189514, 16713569]; PPP1CC (Y2H) [PMID 17145710]; PPP1CB (Y2H) [PMID 17145710]; CASP2 (IP) [PMID 16189514]; RARA (IP) [PMID 12482873, 16713569]; AREG (IP) [PMID 16713569]; EIF3K (IP) [PMID 15327989, 16189514]; CRABP2 (IP) [PMID 16189514]; PCNA (IP) [PMID 16189514]; MCM10 (IP) [PMID 15232106, 16189514]; ATP5F1C (IP) [PMID 16169070]; MAF1 (IP) [PMID 16189514]; CDKN1B (IP) [PMID 16189514]; CDKN1A (IP) [PMID 15232106, 16189514]; CDK6 (IP) [PMID 10477583, 15232106, 16713569]; CDK4 (IP) [PMID 10477583, 15232106, 16189514]